A KEGG ortholog group

Reactions catalysed:
- L-Tryptophan <=> Tryptamine + CO2 (R00685)
- 4-Hydroxy-L-tryptophan <=> 4-Hydroxytryptamine + CO2 (R11932)

Pathways:
- Tryptophan metabolism (map00380)
- Indole alkaloid biosynthesis (map00901)
- Metabolic pathways (map01100)
- Biosynthesis of secondary metabolites (map01110)

Modules:
- Psilocybin biosynthesis, tryptophan => psilocybin (M00962)

Functional classification:
- Enzymes > 4. Lyases > 4.1  Carbon-carbon lyases > 4.1.1  Carboxy-lyases > 4.1.1.105  this ortholog

The ortholog described above: L-tryptophan decarboxylase
KEGG ortholog K22433
Symbol: PSID
EC: 4.1.1.105

Cross-references:
- COG: COG0688
- GO: 0036469

References:
- Fricke J et al. Enzymatic Synthesis of Psilocybin. Angew Chem Int Ed Engl 56:12352-12355 (2017) doi:10.1002/anie.201705489
